Sulindac metabolic pathway
Bos taurus pathway, WikiPathways WP3150
This pathway was inferred from Homo sapiens pathway WP2542 with a 85.0% conversion rate.
Classified as: classic metabolic pathway

Metabolism of sulindac sulfide is catalyzed by MsrA, MsrB2, and MsrB3.

How the pathway is wired (the order is not curated; it follows the arrows of the diagram):
1. Sulindac-S is converted to Sulindac sulfone (catalysed by CYP1A2)
2. Sulindac-S is converted to Sulfindac sulfide (catalysed by MSRA)
3. Sulfindac sulfide is converted to Sulindac-R (catalysed by FMO)
4. Sulindac-R is converted to Sulindac sulfone (catalysed by CYP1A2)
5. Sulindac-R is converted to Sulfindac sulfide (catalysed by (MSRB2, MSRB3))

Members (5): CYP1B1, MSRB2, MSRA, MSRB3, CYP1A2

Compounds: Sulfindac sulfide (Chemspider 4509492), Sulindac-S (PubChem-compound 11245227), Sulindac-R (PubChem-compound 16046677), Sulindac sulfone (Chemspider 4582441)

Notes on components:
- Sulindac sulfone: The structure for the sulfone in the paper is inconsistent with the entries in ChemSpider and PubChem; I assume the paper made typographic errors.
References:
- Brunell D et al. (2011) Studies on the metabolism and biological activity of the epimers of sulindac. Drug Metab Dispos. PMID 21383205